Pathway figure: Can the cGAS-STING Pathway Play a Role in the Dry Eye?
Paper: Can the cGAS-STING Pathway Play a Role in the Dry Eye?. Weijie Ouyang, et al. Front Immunol. 2022;13:929230. PMC9263829, F1
Text mining of the figure suggests these Homo sapiens genes: IL1B, CD4, VCAM1, ICAM1
Text mining of the figure suggests these Mus musculus genes: Il1b, Cxcl10, Cd4, Icam1

Caption: The role of the NF-κB signaling pathway in dry eye. Hyperosmotic stress induces the activation of the NF-κB signaling pathway, which induces the releases of proinflammatory cytokines, chemokines and adhesion molecules, and activates antigen-presenting cells and CD4+ T cells. Proinflammatory cytokines (IL-1β, IL-2, IL-6, IL-8, IL-12, TNF-α) and chemokines (MCP-1, IL-18, CXCL10) can lead to inflammatory responses and goblet cell loss. Chemokines and adhesion molecules (ICAM-1, VCAM-1, MMPs) can induce T cell migration and corneal barrier disruption. CD4+ T cells could be differentiated into T help cells (TH1 and TH17), which then release IL-17 and IFN-γ, leading to tear secretion reduction, corneal epithelial damage, and goblet cell decrease. NF‐κB inhibitors, including pyrrolidine dithiocarbamate and sulphasalazine, show therapeutic potential in dry eye by inhibiting NF‐κB activation.
